Phospholipid metabolism in Staphylococcus aureus (strain JH9)

Class: Lipid metabolism

Member: Phosphate acyltransferase, gene plsX (SaurJH9_1288), UniProt A5ISB4, EC 2.3.1.274
  a fatty acyl-[ACP] + phosphate = an acyl phosphate + holo-[ACP] [RHEA:42292]
  Location: Cytoplasm
  Evidence for the pathway: by sequence model
Member: Glycerol-3-phosphate acyltransferase, gene plsY (SaurJH9_1415), UniProt A5ISN6, EC 2.3.1.275
  an acyl phosphate + sn-glycerol 3-phosphate = a 1-acyl-sn-glycero-3-phosphate + phosphate [RHEA:34075]
  Location: Cell membrane; Multi-pass membrane protein
  Function: Catalyzes the transfer of an acyl group from acyl-phosphate (acyl-PO(4)) to glycerol-3-phosphate (G3P) to form lysophosphatidic acid (LPA). This enzyme utilizes acyl-phosphate as fatty acyl donor, but not acyl-CoA or acyl-ACP.
  Evidence for the pathway: by sequence model
